# S-adenosyl-L-methionine:catechol O-methyltransferase
KEGG reaction R03304

Equation
S-Adenosyl-L-methionine + 3,4-Dihydroxyphenylacetate <=> S-Adenosyl-L-homocysteine + Homovanillate

Compounds
* S-Adenosyl-L-methionine (C00019, C15H22N6O5S)
* S-Adenosyl-L-homocysteine (C00021, C14H20N6O5S)
* 3,4-Dihydroxyphenylacetate (C01161, C8H8O4)
* Homovanillate (C05582, C9H10O4)

Substrate-product pairs
* S-Adenosyl-L-methionine / S-Adenosyl-L-homocysteine (RC00003)
* 3,4-Dihydroxyphenylacetate / Homovanillate (RC00392)

Pathways
* Tyrosine metabolism (map00350)
* Metabolic pathways (map01100)

Enzymes
* catechol O-methyltransferase (EC 2.1.1.6)

Orthologs
* catechol O-methyltransferase (COMT, TOMT, K00545): human TOMT, COMT, LRTOMT
